Relations of Homo sapiens BORCS8-MEF2B in Comparative Toxicogenomics Database, through Pathway Commons

BORCS8-MEF2B is affected by 3,3',5,5'-tetrabromobisphenol A [PMID 31326446]; acrylamide [PMID 32763439]; aflatoxin B1 [PMID 30157460]; benzo[a]pyrene [PMID 25690898]; benzo[e]pyrene [PMID 30157460]; cisplatin [PMID 27392435]; copper(II) sulfate [PMID 19549813]; methapyrilene [PMID 30157460]; ozone [PMID 35430440]; trichostatin A [PMID 24935251]; valproic acid [PMID 24935251, 29154799].